Incretins
Mus musculus, Comparative Toxicogenomics Database, MeSH D054795

Incretins results in increased secretion of protein:
- Ins1 (PMID 30562058)

Interactions in context:
- UGT1A6A protein affects the reaction [Incretins results in increased secretion of INS1 protein] (PMID 30562058)
